MNXR119607: 3-acetyloctanal synthase

Reaction: CO2 (MNXM13) + (R)-1,3-diphenyl-pentane-1,4-dione (MNXM148570) = H(+) (MNXM1) + pyruvate (MNXM23) + trans-chalcone (MNXM726645)
Mass and charge balanced.
EC numbers: 2.2.1.12 (3-acetyloctanal synthase)

The same reaction in each source database:
- MetaCyc RXN-15774: pyruvate + trans-chalcone + H+ = (R)-1,3-diphenyl-pentane-1,4-dione + CO2
- ModelSEED rxn40519: Pyruvate + H+ + Chalcone = CO2 + (R)-1,3-diphenyl-pentane-1,4-dione
